Reaction: NAD+ + 3beta-Hydroxy-4beta-methyl-5alpha-cholest-7-ene-4alpha-carboxylate <-> NADH + H+ + CO2 + 4alpha-Methyl-5alpha-cholest-7-en-3-one (SABIO-RK)
KEGG Reaction: R04483
MetaNetX Reaction: MNXR148762
Rhea Reaction: 20669 20670 20672 20671

Rattus norvegicus: sterol-4alpha-carboxylate 3-dehydrogenase (decarboxylating) (EC 1.1.1.170), Nsdhl (Q5PPL3). Source: Partial purification of a microsomal sterol 4 -carboxylic acid decarboxylase (PMID 4401584).
  - NAD+ + 3beta-Hydroxy-4beta-methyl-5alpha-cholest-7-ene-4alpha-carboxylate => H+ + CO2 + NADH + 4alpha-Methyl-5alpha-cholest-7-en-3-one; tissue liver; rate law Michaelis-Menten; pH 9, 37 °C; concentration(NAD+) 0.0025 M, Km(3beta-Hydroxy-4beta-methyl-5alpha-cholest-7-ene-4alpha-carboxylate) 7e-06 M, Vmax 1.575e-06 mol s^-1 g^-1, concentration(unknown compound) 0.00934 mg/ml, concentration(3beta-Hydroxy-4beta-methyl-5alpha-cholest-7-ene-4alpha-carboxylate) 0 to 1.2e-05 M